aerobic respiration III (alternative oxidase pathway)

Source: MetaCyc pathway diagram

Identifier: PWY-4302

Processes:
1. succinate + UQ => UQH2 + fumarate
   catalysed by: SQR (QPS1, CybS, succinate dehydrogenase [ubiquinone] flavoprotein subunit, succinate dehydrogenase [ubiquinone] iron-sulfur subunit); succinate dehydrogenase (inhibited by acetoacetate, formate, oxaloacetate, maleate, glyoxylate, hydrogencarbonate, glycolate, malonate, methylsuccinate, chlorosuccinate); succinate dehydrogenase complex (complex II subunit 5, complex II subunit 3, complex II subunit 2, complex II subunit 4, complex II subunit 1, complex II subunit 7, complex II subunit 6, complex II subunit 8) (needs or is activated by UQH2 [mitochondrial membrane part], ATP [mitochondrial membrane part]) (inhibited by oxaloacetate [mitochondrial membrane part], thenoyl trifluoro acetone [mitochondrial membrane part]); SQR (SdhC, SdhB, SdhA, SdhD) (needs or is activated by ferroheme b, FAD, a [2Fe-2S] iron-sulfur cluster, a [3Fe-4S] iron-sulfur cluster, a [4Fe-4S] iron-sulfur cluster) (inhibited by menaquinone-1, pentachlorophenol, malonate, a 2-alkyl-dinitrophenol derivative, carboxin); SDH (succinate dehydrogenase iron-sulfur protein subunit, succinate dehydrogenase flavoprotein, succinate dehydrogenase cytochrome b, succinate dehydrogenase membrane anchor subunit)
2. NADH + 5 H+ + UQ => UQH2 + NAD+ + 4 H+ [extracellular region]
   catalysed by: NDH-1M (NdhI, NdhB, NdhE, NdhH, NdhJ, NdhG, NdhN, NdhL, NdhC, NdhK, NdhM, NdhA); NDH-1S (proton-translocating NADH-quinone oxidoreductase, subunit NdhF3, proton-translocating NADH-quinone oxidoreductase, subunit NdhD3, CupA, CupS); NADH-ubiquinone oxidoreductase (NADH-ubiquinone oxidoreductase 49kDa subunit, NADH-ubiquinone oxidoreductase 24 kDa subunit, NADH-ubiquinone oxidoreductase 27kDa subunit, NADH-ubiquinone oxidoreductase 51 kDa subunit, NADH-ubiquinone oxidoreductase B 16.6 kDa subunit, NADH-ubiquinone oxidoreductase B 14 kDa subunit, NADH-ubiquinone oxidoreductase subunit, NADH-ubiquinone oxidoreductase subunit, NADH-ubiquinone oxidoreductase subunit, NADH-ubiquinone oxidoreductase subunit, NADH-ubiquinone oxidoreductase chain 1, NADH-ubiquinone oxidoreductase 75 kDa subunit, NADH-ubiquinone oxidoreductase 20.9 kDa subunit, NADH-ubiquinone oxidoreductase subunit, NADH-ubiquinone oxidoreductase 20 kDa subunit, NADH-ubiquinone oxidoreductase B 13 subunit, NADH-ubiquinone oxidoreductase B 18 kDa subunit, NADH-ubiquinone oxidoreductase PDSW subunit, NADH-ubiquinone oxidoreductase B 17.2 kDa subunit, NADH-ubiquinone oxidoreductase subunit, NADH-ubiquinone oxidoreductase 39 kDa subunit, NADH-ubiquinone oxidoreductase MWFE subunit, NADH-ubiquinone oxidoreductase subunit, NADH-ubiquinone oxidoreductase subunit, NADH-ubiquinone oxidoreductase subunit, NADH-ubiquinone oxidoreductase subunit, NADH-ubiquinone oxidoreductase chain 5, NADH-ubiquinone oxidoreductase 15 kDa subunit, NADH-ubiquinone oxidoreductase 18/21 kDa subunit, NADH-ubiquinone oxidoreductase 23 kDa subunit) (needs or is activated by amobarbital [mitochondrial membrane part], rotenone [mitochondrial membrane part]); NDH-1L (NdhE, NdhH, NdhJ, NdhG, NdhI, NdhB, proton-translocating NADH-quinone oxidoreductase, subunit NdhF1, NdhN, NdhL, NdhC, proton-translocating NADH-quinone oxidoreductase, subunit NdhD1, NdhK, NdhM, NdhA); NDH-1 (NuoA, NuoE, NuoL, NuoK, NuoG, NuoH, NuoM, NuoI, NuoN, NuoC, NuoF, NuoB, NuoJ) (needs or is activated by a [4Fe-4S] iron-sulfur cluster [plasma membrane], FMN [plasma membrane], Mg2+ [plasma membrane], Ca2+ [plasma membrane], a [2Fe-2S] iron-sulfur cluster [plasma membrane], K+ [plasma membrane]) (inhibited by o-phenanthroline [plasma membrane], NAD+ [plasma membrane], La3+ [plasma membrane], piericidin A [plasma membrane], capsaicin [plasma membrane], 3-undecyl-2-hydroxyl-1,4-naphthoquinone [plasma membrane], Zn2+ [plasma membrane], myxothiazol [plasma membrane])
3. O2 [mitochondrial matrix] + 2 UQH2 [mitochondrial inner membrane] => 2 UQ [mitochondrial inner membrane] + 2 H2O [mitochondrial matrix]
   catalysed by: ubiquinone oxidase [mitochondrial membrane part] (needs or is activated by pyruvate [mitochondrial membrane part]); ubiquinone oxidase 1
